MetaCyc pathway: L-ornithine degradation II (Stickland reaction)

14 reactions in ModelSEED biochemistry, ordered through shared intermediates.

1. rxn00467 | L-Ornithine:2-oxo-acid aminotransferase | 2-Oxoglutarate + Ornithine <=> L-Glutamate + L-Glutamate5-semialdehyde | EC 2.6.1.13
2. rxn02374 | R03314 | L-Glutamate5-semialdehyde <=> H2O + H+ + 1-Pyrroline-5-carboxylate
3. rxn00929 | L-Proline:NAD+ 5-oxidoreductase | NADH + 2 H+ + 1-Pyrroline-5-carboxylate => NAD + L-Proline | EC 1.5.1.2; dG'0 -5.7 +/- 2.1 kcal/mol (dGPredictor)
4. rxn00933 | proline racemase | L-Proline <=> D-Proline | EC 5.1.1.4
5. rxn15368 | 5-Aminopentanoate:lipoate oxidoreductase (cyclizing) | D-Proline + Dihydrolipoate => 5-Aminopentanoate + (R)-Lipoic acid | EC 1.21.4.1
6. rxn46383 | unnamed reaction | H+ + 5-Aminopentanoate + Oxidized-PrdC-Proteins <=> D-Proline + Reduced-PrdC-Proteins | EC 1.21.4.1
7. rxn00472 | ornithine racemase | Ornithine <=> D-Ornithine | EC 5.1.1.10, 5.1.1.12, 5.1.1.9; dG'0 -0.2 +/- 1.8 kcal/mol (dGPredictor)
8. rxn01780 | D-Ornithine 4,5-aminomutase | D-Ornithine <=> 2,4-Diaminopentanoate | EC 5.4.3.5; dG'0 0.1 +/- 0.0 kcal/mol (openTECR)
9. rxn17740 | 2,4-diaminopentanoic acid C4 dehydrogenase | H2O + 2,4-Diaminopentanoate + NAD-P-OR-NOP <=> NH3 + H+ + 2-amino-4-ketopentanoate + NADH-P-OR-NOP | EC 1.4.1.12
10. rxn19080 | AKPTHIOL-RXN.c | CoA + 2-amino-4-ketopentanoate <=> Acetyl-CoA + D-Alanine | EC 2.3.1.263
11. rxn00931 | L-Proline:NADP+ 5-oxidoreductase | NADPH + 2 H+ + 1-Pyrroline-5-carboxylate => NADP + L-Proline | EC 1.5.1.2; dG'0 -6.0 +/- 0.0 kcal/mol (openTECR)
12. rxn20650 | proline oxidase | L-Proline + NAD-P-OR-NOP <=> 2 H+ + 1-Pyrroline-5-carboxylate + NADH-P-OR-NOP | EC 1.5.1.2
13. rxn35674 | 2,4-diaminopentanoic acid C4 dehydrogenase | H2O + NADP + 2,4-Diaminopentanoate <=> NADPH + NH3 + H+ + 2-amino-4-ketopentanoate | EC 1.4.1.12; dG'0 4.9 +/- 2.1 kcal/mol (dGPredictor)
14. rxn35675 | 2,4-diaminopentanoic acid C4 dehydrogenase | H2O + NAD + 2,4-Diaminopentanoate <=> NADH + NH3 + H+ + 2-amino-4-ketopentanoate | EC 1.4.1.12, 1.4.1.26; dG'0 4.8 +/- 0.0 kcal/mol (openTECR)

Classes: Other Amino Acid Degradation; L-arginine Degradation; Proteinogenic Amino Acid Degradation; Amino Acid Degradation; Degradation/Utilization/Assimilation

Contained in: L-arginine degradation (Stickland reaction)